Possible Homo sapiens genes, matched automatically to the figure's text: RNASEH2A, RNASEH2B, RNASEH2C, TREX1, SAMHD1, CGAS, MAVS, IRF3, IRF7, LSM11, RNU7-1, IFI27, IFIT1, ISG15, IRF9, RSAD2, SIGLEC1

Caption: IMSB301 inhibits cGAS‐STING signalling pathway. Mutations in AGS genes such as SAMHD1 disrupt normal nucleic acid metabolism, leading to accumulation of cytosolic DNA (other AGS genes are also presented: TREX1, RNASEH2A, RNASEH2B, RNASEH2C, LSM11 and RNU7‐1 which act via the cGAS signalling pathway). Elevated cytosolic dsDNA activates the cGAS‐STING pathway, which in turn triggers downstream JAK‐STAT signalling and upregulates interferon‐stimulated genes (ISGs), driving chronic antiviral responses. A six‐gene interferon signature, comprising the ISGs IFI27, IFI44L, IFIT1, ISG15, RSAD2 and SIGLEC1, is used to quantify type I interferon activity in individuals with AGS. Pharmacological inhibition of the cGAS‐STING pathway may reduce this aberrant interferon/ISG activation and downstream inflammation. ADAR and IFIH1 are other AGS genes, which act via the MAVS signalling pathway
Paper: cGAS inhibitor IMSB301 modifies interferon signalling in peripheral mononuclear cells of SAMHD1 genetic interferonopathy in vitro
. Velda X Han, et al. Clin Transl Immunology. 2026;15(3). PMC13093634, F1
Pathway figure: IMSB301 inhibits cGAS‐STING signalling pathway
